Reaction: CDP + ADP = CMP + ATP
Mass and charge balanced.
Compounds:
- CDP (MNXM1102191; chebi:58069), C9H12N3O11P2, charge -3, SMILES NC1=NC(=O)N([C@@H]2O[C@H](COP(=O)([O-])OP(=O)([O-])[O-])[C@@H](O)[C@H]2O)C=C1
- ADP (MNXM40333; chebi:456216), C10H12N5O10P2, charge -3, SMILES NC1=NC=NC2=C1N=CN2[C@@H]1O[C@H](COP(=O)([O-])OP(=O)([O-])[O-])[C@@H](O)[C@H]1O
- CMP (MNXM1103302; chebi:60377), C9H12N3O8P, charge -2, SMILES NC1=NC(=O)N([C@@H]2O[C@H](COP(=O)([O-])[O-])[C@@H](O)[C@H]2O)C=C1
- ATP (MNXM3; chebi:30616), C10H12N5O13P3, charge -4, SMILES NC1=NC=NC2=C1N=CN2[C@@H]1O[C@H](COP(=O)([O-])OP(=O)([O-])OP(=O)([O-])[O-])[C@@H](O)[C@H]1O

The same reaction in each source database:
- BiGG: ADP C10H12N5O10P2 + CDP C9H12N3O11P2 = ATP C10H12N5O13P3 + CMP C9H12N3O8P
- KEGG: ATP + CMP <=> ADP + CDP
- MetaCyc: ATP + CMP <=> ADP + CDP
- Rhea: CMP + ATP = CDP + ADP
- ModelSEED: ATP + CMP + H+ = ADP + CDP
- VMH: ATP + CMP => ADP + CDP
- VMH: ATP + CMP => CDP + ADP

Names: Cytidylate kinase (CMP); Cytidylate kinase (CMP),mitochondrial; Cytidylate kinase (CMP),nuclear; ATP:CMP phosphotransferase; (d)CMP kinase; ATP:(d)CMP phosphotransferase; Cytidylate kinase; Deoxycytidylate kinase; R00512; cmp kinase; cytidine monophosphate kinase; cytidylate kinase (CMP); cytidylatekinase-CMP; dCMP kinase; deoxycytidine monophosphokinase; deoxycytidylate kinase; prokaryotic cytidylate kinase; CMPKI-RXN.d; UMP/CMP kinase
EC numbers: 2.7.4.14 (UMP/CMP kinase); 2.7.4.25 ((d)CMP kinase)
Source identifiers: BiGG CYTK1, BiGG CYTK1m, BiGG CYTK1n, KEGG R00512, MetaCyc RXN-11832, Rhea 11600, ModelSEED rxn00364, ModelSEED rxn27766, VMH CYTK1, VMH CYTK1m, VMH CYTK1n
MetaNetX MNXR190870
